Organism: Mus musculus
Assembly: Heterotrimer

Components:
Eif4a2 (Eukaryotic initiation factor 4A-II, UniProt P10630), 1 copy
Eif4e (Eukaryotic translation initiation factor 4E, UniProt P63073), 1 copy
Eif4g3 (Eukaryotic translation initiation factor 4 gamma 3, UniProt Q80XI3), 1 copy

EC: 3.6.4.13
Evidence: biological system reconstruction evidence based on inference from background scientific knowledge used in manual assertion (ECO:0005547)
References: PMID 19239892, PMID 29169064

Complex: Eukaryotic translation initiation factor 4F, EIF4A2 and EIF4G3 variant
Complex Portal accession: CPX-5864
Also called: eIF4F; Eukarytoic initiation factor eIF4F

Eukaryotic translation initiation factor 4F (eIF4F) consists of three subunits, eIF4A, eIF4E, and eIF4G. Cap-dependent translation initiation commences with the binding of the cap structure (m7GTP) found at the 5 prime end of mRNA to eIF4E subunit. The eIF4F complex then loads mRNAs onto the 40S ribosomal subunit together with eIF3. Subunit eIF4A is an ATP-dependent RNA helicase involved in cap recognition and is required for mRNA binding to ribosome. eIF4G subunit serves as a scaffold for eIF4A and eIF4E subunits.

Properties: eIF4F complex assembly is partly coordinated by mTORC1 (CPX-4473).

Gene Ontology: eukaryotic translation initiation factor 4F complex (GO:0016281); translation initiation factor activity (GO:0003743); translational initiation (GO:0006413)